# preprotein translocase subunit SecF
KEGG ortholog K03074
Symbol: secF

Pathways:
Protein export (map03060)
Bacterial secretion system (map03070)

Functional classification:
KEGG Orthology (KO) > Brite Hierarchies > Protein families: signaling and cellular processes > Secretion system
Secretion system > Sec (secretion) system > Prokaryotic Sec-SRP core components

Genes in model organisms:
Escherichia coli K-12 MG1655: secF
Mycobacterium tuberculosis H37Rv: secF
Pseudomonas aeruginosa PAO1: secF
Synechocystis sp. PCC 6803: secF

Cross-references:
COG: COG0341
TC: 2.A.6.4 3.A.5.2 3.A.5.7

References:
Flower AM. The SecY translocation complex: convergence of genetics and structure. Trends Microbiol 15:203-10 (2007) doi:10.1016/j.tim.2007.03.001
Tsukazaki T et al. Structure and function of a membrane component SecDF that enhances protein export. Nature 474:235-8 (2011) doi:10.1038/nature09980
